Organism: Bos taurus
Type: enzyme
General function: Involved in ATP binding

Associated metabolites:
ADP

Protein: MAPK12 protein (gene MAPK12, UniProt A5PJL3, BMDBP01154)